RHEA:63376: ultra-long-chain fatty acid omega-hydroxylase

Enzyme classification: EC 1.14.14.177, ultra-long-chain fatty acid omega-hydroxylase
Equation: an omega-methyl-ultra-long-chain fatty acid + reduced [NADPH--hemoprotein reductase] + O2 = an omega-hydroxy-ultra-long-chain fatty acid + oxidized [NADPH--hemoprotein reductase] + H2O + H(+)
Left side:
- an omega-methyl-ultra-long-chain fatty acid [ω-methyl-ultra-long-chain fatty acid anion]: CHEBI:147293; formula C2H3O2R, charge -1; SMILES C*C(=O)[O-]
- reduced [NADPH--hemoprotein reductase]: GENERIC:11964; reactive part FMNH2 (CHEBI:57618)
- O2 [dioxygen]: CHEBI:15379; formula O2, charge 0; SMILES O=O
Right side:
- an omega-hydroxy-ultra-long-chain fatty acid [ω-hydroxy-ultra-long-chain fatty acid anion]: CHEBI:147288; formula C2H3O3R, charge -1; SMILES O=C([O-])*CO
- oxidized [NADPH--hemoprotein reductase]: GENERIC:11965; reactive part FMN (CHEBI:58210)
- H2O [water]: CHEBI:15377; formula H2O, charge 0; SMILES O
- H(+) [hydron]: CHEBI:15378; formula H, charge 1; SMILES [H+]
Reaction SMILES (left to right): C*C(=O)[O-].CC1=C(C)C=C2C(=C1)NC1=C(NC(=O)NC1=O)N2C[C@H](O)[C@H](O)[C@H](O)COP(=O)([O-])[O-].O=O>>O=C([O-])*CO.CC1=C(C)C=C2C(=C1)/N=C1/C(=O)[N-]C(=O)N=C1N2C[C@H](O)[C@H](O)[C@H](O)COP(=O)([O-])[O-].[H]O[H].[H+]
Status: approved, chemically balanced.
Cross-references: MetaCyc RXN-20389
General form of 1 reaction(s):
- triacontanoate + reduced [NADPH--hemoprotein reductase] + O2 = omega-hydroxy-triacontanoate + oxidized [NADPH--hemoprotein reductase] + H2O + H(+) (RHEA:50336)

Enzymes curated in Swiss-Prot (1 proteins, 1 organisms):
- Homo sapiens (Human): CYP4F22, Ultra-long-chain fatty acid omega-hydroxylase (Q6NT55; physiological direction left-to-right; experimental; PMID:26056268)

Literature: PMID:26056268
